Interferon regulatory factor 1 inactivation in human cancer
Interferon regulatory factor 1 inactivation in human cancer. Khaldoon Alsamman, et al. Biosci Rep. 2018 Jun 29;38(3):BSR20171672. PMC5938431, F3

Stimulation of type I and II interferon receptor recruits Janus and tyrosine kinases that phosphorylates and activates STAT. STAT proteins trigger nuclear translocation of IRF members where they interact with ISRE to regulate expression of ISG resulting in various physiological responses.

Candidate Homo sapiens genes, from OCR of the figure and alias matching: TYK2, JAK2, BRIP1, CDK2, ISG15, LOX, IRF3
